Weather event contributes to colony loss/failure
Adverse outcome pathway 181, AOP-Wiki. Short name: Weather to colony loss/failure

Events in order:
1. Key event: Weakened, Colony [population level]
2. Adverse outcome: Death/Failure, Colony [population level]

Causal links:
- Weakened, Colony -> Death/Failure, Colony (adjacent)